MNXR166032: 16S rRNA (adenine(1518)-N(6)/adenine(1519)-N(6))-dimethyltransferase

Reaction: adenosine(1518)/adenosine(1519) in 16S rRNA + 4 S-adenosyl-L-methionine = N(6)-dimethyladenosine(1518)/N(6)-dimethyladenosine(1519) in 16S rRNA + 4 S-adenosyl-L-homocysteine
Not balanced or not checked.
EC numbers: 2.1.1.182 (16S rRNA (adenine(1518)-N(6)/adenine(1519)-N(6))-dimethyltransferase)

The same reaction in each source database:
- Rhea 19609: adenosine(1518)/adenosine(1519) in 16S rRNA + 4 S-adenosyl-L-methionine = N(6)-dimethyladenosine(1518)/N(6)-dimethyladenosine(1519) in 16S rRNA + 4 S-adenosyl-L-homocysteine + 4 H(+)
